L-rhamnitol (cpd25982) in ModelSEED biochemistry

formula C6H14O5, charge 0, mass 166.0; SMILES C[C@H](O)[C@H](O)[C@@H](O)[C@@H](O)CO; InChIKey SKCKOFZKJLZSFA-BXKVDMCESA-N

MetaCyc CPD0-1114

Formed in:
- L-rhamnitol [outside] <=> L-rhamnitol [inside] (rxn29455)
- H+ [outside] + L-rhamnitol [outside] <=> H+ [inside] + L-rhamnitol [inside] (rxn29627)
- H2O [inside] + ATP [inside] + L-rhamnitol [outside] => ADP [inside] + Phosphate [inside] + H+ [inside] + L-rhamnitol [inside] (rxn29766)